Receptor: Chrm1
Organism: Mus musculus
Protein name: Muscarinic acetylcholine receptor M1

Ligands in cell-cell communication lists:
1. Gnai2 (Guanine nucleotide-binding protein G(i) subunit alpha-2): listed by Baccin 2020, Cain 2020, LIANA mouse consensus, OmniPath ligrecextra, Skelly 2018; membrane ligand; curators' verdict: not expressed; PMID 16189514, 8190105
2. Acetylcholine: listed by MEBOCOST; metabolite receptor; PMID 30157420
3. Ach (made or released through Chat+Slc18a3): listed by NeuronChatDB; Neurotransmitter
4. Agt (Angiotensinogen): listed by NicheNet v1; predicted
5. Avp (Vasopressin-neurophysin 2-copeptin): listed by NicheNet v1; predicted
6. Cck (Cholecystokinin): listed by NicheNet v1; predicted
7. Edn1 (Endothelin-1): listed by NicheNet v1; predicted
8. Edn2 (Endothelin-2): listed by NicheNet v1; predicted
9. Edn3 (Endothelin-3): listed by NicheNet v1; predicted
10. F2 (Prothrombin): listed by NicheNet v1; predicted
11. Gast (Gastrin): listed by NicheNet v1; predicted
12. Gcg (Pro-glucagon): listed by NicheNet v1; predicted
13. Ghrl (Appetite-regulating hormone): listed by NicheNet v1; predicted
14. Gnrh1 (Progonadoliberin-1): listed by NicheNet v1; predicted
15. Grp (Gastrin-releasing peptide): listed by NicheNet v1; predicted
16. Hcrt (Hypocretin neuropeptide precursor): listed by NicheNet v1; predicted
17. Nmb (Neuromedin-B): listed by NicheNet v1; predicted
18. Npff (Pro-FMRFamide-related neuropeptide FF): listed by NicheNet v1; predicted
19. Nts (Neurotensin/neuromedin N): listed by NicheNet v1; predicted
20. Oxt (Oxytocin-neurophysin 1): listed by NicheNet v1; predicted
21. Pmch (Pro-MCH): listed by NicheNet v1; predicted
22. Prok1 (Prokineticin-1): listed by NicheNet v1; predicted
23. Qrfp (Orexigenic neuropeptide QRFP): listed by NicheNet v1; predicted
24. Saa1 (Serum amyloid A-1 protein): listed by NicheNet v1; predicted
25. Slc10a4+Chat: listed by CellChatDB v2; Ach signalling; non-protein signaling; PMID 33674322, 25176177
26. Slc18a3+Chat: listed by CellChatDB v2; Ach signalling; non-protein signaling; PMID 33674322, 25176177
27. Slc5a7+Chat: listed by CellChatDB v2; Ach signalling; non-protein signaling; PMID 33674322, 25176177
28. Trh (Pro-thyrotropin-releasing hormone): listed by NicheNet v1; predicted
29. Uts2 (Urotensin-2): listed by NicheNet v1; predicted
30. Uts2b (Urotensin-2B): listed by NicheNet v1; predicted
31. Xcl1 (Lymphotactin): listed by NicheNet v1; predicted